MIR4475: innate immunity interactions
Curated in InnateDB. Organism: Homo sapiens.

- MIR4475 interacts with POLR2F (transcriptional regulation; MIR4475 dna). chromatin immunoprecipitation assay, lymphocyte, Burkitt lymphoma cell line, PMID 23994473